# IL11
Organism: Homo sapiens
Protein name: Interleukin-11

Receptors in cell-cell communication lists:
IL11RA (Interleukin-11 receptor subunit alpha): listed by Baccin 2019 (via LIANA), CellCall (via LIANA), CellTalkDB, ConnectomeDB2025, Guide to Pharmacology (via LIANA), HPMR (via LIANA), Kirouac 2010 (via LIANA), LRdb, NicheNet v1, NicheNet v2, OmniPath ligrecextra, Pavlicev 2017, Qiao 2014, Ramilowski 2015, connectomeDB2020, iTALK; secreted ligand; literature supported; stimulation; cytokine; PMID 10948192, 7670098, 10504396, 34108253, 7957045, 12740032, 8940087, 37985757, 16189514, 26551460, 23331499
IL6ST (Interleukin-6 receptor subunit beta): listed by Baccin 2019 (via LIANA), CellCall (via LIANA), CellTalkDB, ConnectomeDB2025, EMBRACE (via LIANA), Guide to Pharmacology (via LIANA), HPMR (via LIANA), LRdb, NicheNet v1, NicheNet v2, OmniPath ligrecextra, Pavlicev 2017, Qiao 2014, Ramilowski 2015, connectomeDB2020, iTALK; secreted ligand; inferred from the human pair; literature supported; stimulation; cytokine; PMID 10948192, 7957045, 9560294, 8360477, 37985757, 28232471, 9143707
IL11RA+IL6ST: listed by CellChatDB (via LIANA), CellChatDB v2, CellPhoneDB (via LIANA), CellPhoneDB v5, Cellinker (via LIANA), ICELLNET (via LIANA), ICELLNET v2, LIANA consensus, OmniPath ligrecextra; IL6 signalling; secreted signaling; KEGG: hsa04060; Signaling by Interleukin; ligand-receptor; Cytokine: type 1; stimulation; PMID 9143707, 7670098, 10504396, 10948192
IL6R (Interleukin-6 receptor subunit alpha): listed by CellCall (via LIANA), Cellinker (via LIANA), LIANA consensus, NicheNet v2